Organism: Salmonella enteritidis PT4 (strain P125109)

Sub-pathway: 3-deoxy-D-manno-octulosonate from D-ribulose 5-phosphate
Step 2 of 3: 2-dehydro-3-deoxyphosphooctonate aldolase, gene kdsA (SEN1267), UniProt B5R3K3, EC 2.5.1.55
  D-arabinose 5-phosphate + phosphoenolpyruvate + H2O = 3-deoxy-alpha-D-manno-2-octulosonate-8-phosphate + phosphate [RHEA:14053]
  Location: Cytoplasm
  Evidence for the pathway: by sequence model

Pathway: 3-deoxy-D-manno-octulosonate biosynthesis (carbohydrate biosynthesis) in Salmonella enteritidis PT4 (strain P125109).
